A glycan

Properties:
Mass: 820.8
Composition: (Gal)1 (GlcNAc)1 (L2dlyxHex)1 (Neu5Ac)1

The glycan described above: (Gal)1 (GlcNAc)1 (L2dlyxHex)1 (Neu5Ac)1
KEGG glycan G06991

Cross-references:
CCSD
GlyTouCan: G04675DX
JCGGDB: JCGG-STR012867
